One lipid class (a kind of SO3-3-beta-D-galactosyl-(1->3)-N-acetyl-beta-D-galactosaminyl-(1->4)-beta-D-galactosyl-(1->4)-beta-D-glucosyl-(11')-ceramide(1-)), from SwissLipids.
SMILES: O[C@H]1[C@H](O[C@@H](O[C@@H]2[C@H]([C@H](O[C@@H]3[C@H](O)[C@H]([C@H](O[C@@H]4[C@H](O[C@@H](OC[C@@H]([C@@H]([C@@H](CCCCCCCCCCCCCC)O)O)NC(=O)*)[C@@H]([C@H]4O)O)CO)O[C@@H]3CO)O)O[C@H](CO)[C@@H]2O)NC(C)=O)[C@@H]([C@H]1OS(=O)(=O)[O-])O)CO

Together, these records describe Ganglioside SM1b(t18:0).